EC 2.4.2.31: NAD+-protein-arginine ADP-ribosyltransferase (BRENDA) (part 2 of 3)
Reaction: NAD+ + protein L-arginine = nicotinamide + Nomega-(ADP-D-ribosyl)-protein-L-arginine

Terashima, M.; Osago, H.; Hara, N.; Tanigawa, Y.; Shimoyama, M.; Tsuchiya, M. Purification, characterization and molecular cloning of glycosylphosphatidylinositol-anchored arginine-specific ADP-ribosyltransferases from chicken (2005), Biochem. J., 389, 853-861.
Organisms: Gallus gallus
Protein: ART7.2 (Q49L19), ART7.1 (Q49L21) (ART7.2 (Q49L19): isoform Art2; ART7.1 (Q49L21): isoform Art1)
Substrates and products: actin + NAD+ -> nicotinamide + ? (2% of the activity with p33); actin + NAD+ -> nicotinamide + ? (3% of the activity with p33); casein + NAD+ -> nicotinamide + ? (8% of the activity with p33); histone + NAD+ -> nicotinamide + ? (130% of the activity with p33); histone + NAD+ -> nicotinamide + ? (67% of the activity with p33); p33 protein + NAD+ -> nicotinamide + ?
Inhibitors (-): beta-NMN (50% inhibition at 0.021 mM; 50% inhibition at 0.35 mM); NaCl (50% inhibition at 125 mM; 50% inhibition at 278 mM)
Localisation: membrane (glycosyl-phosphatidylinositol-anchored protein)
Source tissue: bone marrow (predominantly); heart; kidney; lung (predominantly); muscle; skeletal muscle; spleen (predominantly)
Post-translational modification: glycosyl-phosphatidylinositol-anchored membrane protein
Subunits: x * 45000, SDS-PAGE
Molecular weight: 45000 Da (x * 45000, SDS-PAGE)
Names used: ART

Carpusca, I.; Schirmer, J.; Aktories, K. Two-site autoinhibition of the ADP-ribosylating mosquitocidal toxin (MTX) from Bacillus sphaericus by its 70-kDa ricin-like binding domain (2004), Biochemistry, 43, 12009-12019.
Organisms: Lysinibacillus sphaericus
Substrates and products: soy bean trypsin inhibitor + NAD+ -> nicotinamide + ?
Inhibitors (-): activation of enzyme by proteolytic cleaveage releasing the active enzyme, amino acids 30-264, and a 70 kDa C-terminal fragment. In solution, the fragment is still a potent inhibitor of enzyme activity. Amino acids D273 and D275 are essential for inhibitory effect. Peptide 265-285 increases the Km-value for NAD. Two-site binding model for inhibition
KM: 0.0403 mM for NAD+ (pH 7.4, absence of peptide 265-285); 1.133 mM for NAD+ (pH 7.4, presence of peptide 265-285)
kcat: 6.2 s-1 for NAD+ (pH 7.4, absence of peptide 265-285); 10.6 s-1 for NAD+ (pH 7.4, presence of peptide 265-285)
Post-translational modification: proteolytic modification (activation of enzyme by proteolytic cleavage releasing the active enzyme, amino acids 30-264, and a 70 kDa C-terminal inhibitory fragment)

Stevens, L.A.; Bourgeois, C.; Bortell, R.; Moss, J. Regulatory role of arginine 204 in the catalytic activity of rat alloantigens ART2a and ART2b (2003), J. Biol. Chem., 278, 19591-19596.
Organisms: Rattus norvegicus
Protein: isoforms ART2a and ART2b, expression in rat mammary adenocarcinoma cells
Variants: R204E (isoform ART2b, no auto-ADP-ribosylation); R204K (isoform ART2b, no auto-ADP-ribosylation); R204Y (isoform ART2b, no auto-ADP-ribosylation); Y204R (isoform ART2a, unlike wild-type, is autoribosylated and has increased enzymic activity)

Krebs, C.; Adriouch, S.; Braasch, F.; Koestner, W.; Leiter, E.H.; Seman, M.; Lund, F.E.; Oppenheimer, N.; Haag, F.; Koch-Nolte, F. CD38 controls ADP-ribosyltransferase-2-catalyzed ADP-ribosylation of T cell surface proteins (2005), J. Immunol., 174, 3298-3305.
Organisms: Mus musculus
Protein: BALB/c and C57BL/6 mice, isozyme ART2
Substrates and products: CD38, a potent ecto-NAD-glycohydrolase, controls ADP-ribosyltransferase-2-catalyzed ADP-ribosylation of T cell surface proteins, overview, the enzyme is a a GPI-anchored, toxin-related ADP-ribosylating ectoenzyme, ART2 can sense and translate the local concentration of ecto-NAD into corresponding levels of ADP-ribosylated cell surface proteins, whereas CD38 controls the level of cell surface protein ADP-ribosylation by limiting the substrate availability for ART2; P2X7 purinoceptor protein + NAD+ -> Nomega-[(2'-phospho-ADP)-D-ribosyl]-P2X7 purinoceptor protein-L-arginine + nicotinamide (isozyme ART2)
Inhibitors (-): CD38 (CD38, a potent ecto-NAD-glycohydrolase, controls ADP-ribosyltransferase-2-catalyzed ADP-ribosylation of T cell surface proteins, CD38 decreases ART2-catalyzed ADP-ribosylation in trans by reducing the amount of ART substrate NAD+)
Localisation: cell surface (ART2 is attached to the cell surface by a glycosylphosphatidylinositol anchor in T-cells); membrane
Source tissue: T-lymphocyte (splenic lymphocyte subpopulations, ART2 is a T-cell-specific transferase, expression of CD38 and ART2 is inversely correlated on murine lymphocytes)
Variants: depletion of CD38 cells results in enhanced levels of cell surface etheno-ADP-ribosylation on CD38 T cells
Temperature optimum: 37 °C (assay at)
Names used: ADP-ribosyltransferase-2; ART2

Vogelsgesang, M.; Aktories, K. Exchange of glutamine-217 to glutamate of Clostridium limosum exoenzyme C3 turns the asparagine-specific ADP-ribosyltransferase into an arginine-modifying enzyme (2006), Biochemistry, 45, 1017-1025.
Organisms: Hathewaya limosa
Substrates and products: the enzyme exhibits ADP-ribosyltransferase and NAD+ glycohydrolase activity, modeling of interaction od substrate and catalytic residues, overview; RhoA + NAD+ -> Nomega-(ADP-D-ribosyl)-L-asparagine41-RhoA + nicotinamide (the enzyme modifies the low-molecular-mass GTPase RhoA specifically at Asn41); RhoB + NAD+ -> Nomega-(ADP-D-ribosyl)-L-asparagine41-RhoB + nicotinamide (the enzyme modifies the low-molecular-mass GTPase RhoB specifically at Asn41); RhoC + NAD+ -> Nomega-(ADP-D-ribosyl)-L-asparagine41-RhoC + nicotinamide (the enzyme modifies the low-molecular-mass GTPase RhoC specifically at Asn41); soybean trypsin inhibitor + NAD+ -> Nomega-(ADP-D-ribosyl)-L-arginine-soybean trypsin inhibitor + nicotinamide; wild-type exoenzyme C3 + NAD+ -> Nomega-(ADP-D-ribosyl)-L-arginine86-wild-type exoenzyme C3 + nicotinamide (the recombinant mutant Q217E enzyme modifies the recombinant wild-type enzyme at Arg86)
Metals and ions: Mg2+
Variants: E219Q (site-directed mutagenesis, almost inactive mutant); Q217E (site-directed mutagenesis, the mutation results in inhibition of the enzyme's ADP-ribosyltransferase activity toward RhoA, the mutant protein is still capable of NAD+-binding and possesses NAD+ glycohydrolase activity, the mutant is capable of ADP-ribosylation of poly-arginine but not poly-asparagine); R151A (site-directed mutagenesis, the mutant shows reduced activity compared to the wild-type enzyme); R61A (site-directed mutagenesis, the mutant shows reduced activity compared to the wild-type enzyme); R86A (site-directed mutagenesis, the mutant shows reduced activity compared to the wild-type enzyme)
Subunits: the enzyme contains an ADP-ribosylating turn-turn motif, i.e. ARTT-motif, with the key residue Q217, that is involved in substrate specificity and recognition
pH optimum: 7.4 (assay at)
Temperature optimum: 30-37 °C (assay at)
Cloning: expression of GST-tagged wild-type and mutant enzymes in Escherichia coli
Purification: recombinant GST-tagged wild-type and mutant enzymes from Escherichia coli by glutathione affinity chromatography, the GST-tag is cleaved off by thrombin
Names used: asparagine-specific ADP-ribosyltransferase; exoenzyme C3

Friedrich, M.; Grahnert, A.; Klein, C.; Tschoep, K.; Engeland, K.; Hauschildt, S. Genomic organization and expression of the human mono-ADP-ribosyltransferase ART3 gene (2006), Biochim. Biophys. Acta, 1759, 270-280.
Organisms: Homo sapiens
Protein: Q5J1L0, ART3 (Q5J1P8), ART3 (Q5J1Q0) (Q5J1L0: ART3, fragment; gene ART3, two splicing variants different in the 5'-UTR; ART3 (Q5J1P8): ART3, fragments; gene ART3, two splicing variants different in the 5'-UTR; ART3 (Q5J1Q0): ART3, fragments; gene ART3, two splicing variants different in the 5'-UTR)
Source tissue: heart; macrophage; tissue distribution and expression pattern; semen; skeletal muscle; testis; tonsil
Cloning: gene ART3, DNA and amino acid sequence determination and analysis, structural analysis of the untranslated regions, splicing variants differing in the 5'-UTR, genomic organization, expression analysis, recombinant expression in HEK-293T cells
Names used: mono-ADP-ribosyltransferase

Paone, G.; Stevens, L.A.; Levine, R.L.; Bourgeois, C.; Steagall, W.K.; Gochuico, B.R.; Moss, J. ADP-ribosyltransferase-specific modification of human neutrophil peptide-1 (2006), J. Biol. Chem., 281, 17054-17060.
Organisms: Homo sapiens, Mus musculus
Protein: isozymes ART1, ART3, ART4, and ART5 [Homo sapiens]; isozymes ART1, ART2.2, and ART5 [Mus musculus]
Natural substrates and products: human neutrophil peptide-1 + NAD+ -> Nomega-(ADP-D-ribosyl)-L-arginine-human neutrophil peptide-1 + nicotinamide (human neutrophil peptide-1, HNP-1, from neutrophil cell surface, ADP-ribosylation of HNP-1 is primarily an activity of ART1 and occurs in inflammatory conditions and disease, lack of modified HNP-1 due to enzyme deficiency in the sputum leads to cystic fibrosis) [Homo sapiens]
Substrates and products: human neutrophil peptide-1 + NAD+ -> Nomega-(ADP-D-ribosyl)-L-arginine-human neutrophil peptide-1 + nicotinamide (human neutrophil peptide-1, HNP-1, from neutrophil cell surface, isozyme ART1 is active on Arg14 and Arg24) [Mus musculus]; human neutrophil peptide-1 + NAD+ -> Nomega-(ADP-D-ribosyl)-L-arginine-human neutrophil peptide-1 + nicotinamide (human neutrophil peptide-1, HNP-1, from neutrophil cell surface, isozyme ART1 shows high activity on Arg14 and Arg24, while isozymes ART3, ART4, ART5 are less or not active) [Homo sapiens]; substrate specificity, beta-defensin-1 is a poor substrate, overview [Homo sapiens]; substrate specificity, human neutrophil peptide-1 is a poor substrate of isozymes ART2.2 and ART5, overview [Mus musculus]
Inhibitors (-): human neutrophil peptide-1 (substrate inhibition of isozymes ART1 and ART5) [Homo sapiens]; human neutrophil peptide-1 (substrate inhibition of isozyme ART5) [Mus musculus]
Localisation: cell surface (on epithelial cells lining human airways and cells, isozyme ART1) [Homo sapiens]
Source tissue: epithelial cell (epithelial cells lining human airways and cells, isozyme ART1, bronchoalveolar lavage fluid) [Homo sapiens]
pH optimum: 7.5 (assay at) [Mus musculus, Homo sapiens]
Temperature optimum: 30 °C (assay at) [Mus musculus, Homo sapiens]
Cloning: expression of isozymes ART1, ART3, ART4, ART5, ART2.2 in Escherichia coli, isozyme ART1synthesized in Escherichia coli, glycosylphosphatidylinositol-anchored ART1 released with phosphatidylinositol-specific phospholipase C from transfected NMU cells, or ART1 expressed endogenously on C2C12 myotubes modifiy arginine 14 on HNP-1 with a secondary site on arginine 24 [Homo sapiens]; expression of isozymes ART1, ART5, ART2.2 in Escherichia coli, ART1 expressed endogenously on C2C12 myotubes modifies arginine 14 on HNP-1 with a secondary site on arginine 24 [Mus musculus]
Names used: ADP-ribosyltransferase [Mus musculus, Homo sapiens]; arginine-specific ADP-ribosyltransferase [Mus musculus, Homo sapiens]; ART [Mus musculus, Homo sapiens]

Zheng, X.; Morrison, A.R.; Chung, A.S.; Moss, J.; Bortell, R. Substrate specificity of soluble and membrane-associated ADP-ribosyltransferase ART2.1 (2006), J. Cell. Biochem., 98, 851-860.
Organisms: Mus musculus
Protein: isozyme ART2
Natural substrates and products: histone + NAD+ -> Nomega-[(2'-phospho-ADP)-D-ribosyl]-histone-L-arginine + nicotinamide + H+ (isozyme ART2 is active with high and low molecular weight histones, membrane-bound and PI-PLC released ART2 preferentially ADP-ribosylate high or low MW histones, respectively); protein mono-ADP-ribosylation is a reversible post-translational modification that plays a role in regulation of cellular activities specific amino acid of the acceptor protein, overview
Substrates and products: ART2, in the absence of histone acceptor, has NAD+ glycohydrolase activity, overview, serum proteins are ADP-ribosylated in a thiol-specific manner, soluble recombinant ART2 lacking the GPI anchor shows a different histone specificity than does native cell-bound ART2, the membrane or solution environment of ART2 plays a pivotal role in determining its substrate specificity
Activators (+): DTT (dependent on, the DTT cencentration influences the target specificity of ART2)
Inhibitors (-): ADP-ribose (partial competitive inhibition); Triton X-100 (detergent solubilization of cell membranes specifically abolishes ADP-ribosylation of high MW histones)
Localisation: cell surface (ART2 is attached to the cell surface by a glycosylphosphatidylinositol anchor in T-cells); extracellular (serum); membrane; the membrane or solution environment of ART2 plays a pivotal role in determining its substrate specificity; soluble
Source tissue: serum; T-lymphocyte (ART2 is a T-cell-specific transferase)
pH optimum: 7.6 (assay at)
Temperature optimum: 37 °C (assay at)
Cloning: expression of His-tagged ART2 as maltose-binding fusion protein in Escherichia coli strain BL21(DE3), expression of the membrane-bound ART2 in COS1 cells
Purification: recombinant membrane-bound His-tagged ART2 maltose-binding fusion protein from Escherichia coli strain BL21(DE3) by nickel affinity chromatography, anion echange chromatography, and amylose resin affnity chromataography, the maltose-binding protein is cleaved off
Names used: ART; mono-ADP-ribosyltransferase; NAD:arginine ADP-ribosyltransferase

Banasik, M.; Stedeford, T.; Strosznajder, R.P.; Hsu, C.H.; Tanaka, S.; Ueda, K. Differential effects of heterocyclic amines on poly(ADP-ribose) polymerase-1 and mono-ADP-ribosyltransferase A (2006), J. Physiol. Pharmacol., 57 Suppl 4, 15-22.
Organisms: Meleagris sp.
Substrates and products: histone H2B + NAD+ -> Nomega-[(2'-phospho-ADP)-D-ribosyl]-histone H2B-L-arginine + nicotinamide; the enzyme is involved in signal transduction and cytoskeletal realignment
Activators (+): 3-amino-1-methyl-5H-pyrido[4,3-b]indole (i.e. Trp-P-2, 71% activation at 3 mM)
Inhibitors (-): 3-amino-1,4-dimethyl-5H-pyrido[4,3-b]indole (i.e. Trp-P-1, 53% inhibition at 5 mM, IC50: 2.8 mM); comparison of the effects of heterocyclic amines acting as potent carcinogens on poly(ADP-ribose) polymerase-1, PARP-1, EC 2.4.2.30, and the arginine-specific mono-ADP-ribosyltransferase A, overview
IC50: 2.8 mM for 3-amino-1,4-dimethyl-5H-pyrido[4,3-b]indole (i.e. Trp-P-1, 53% inhibition at 5 mM, IC50: 2.8 mM)
Source tissue: erythrocyte
pH optimum: 7 (assay at)
Temperature optimum: 30 °C (assay at)
Names used: arginine-specific mono-ADP-ribosyltransferase A; MART-A; mono-ADP-ribosyltransferase A

Grahnert, A.; Richter, S.; Siegert, F.; Berndt, A.; Hauschildt, S. The orthologue of the "acatalytic" mammalian ART4 in chicken is an arginine-specific mono-ADP-ribosyltransferase (2008), BMC Mol. Biol., 9, 86.
Organisms: Gallus gallus, Homo sapiens
Protein: ART4 (B6RDZ5) [Gallus gallus]
Substrates and products: no activity with NAD+ as substrate [Homo sapiens]; polyarginine + NAD+ -> nicotinamide + ? (in contrast to its mammalian orthologues, the chicken protein contains an intact R-S-EXE motif) [Gallus gallus]
KM: 0.0007 mM for NAD+ (recombinant ART4, in the presence of PNGase F) [Gallus gallus]; 0.001 mM for NAD+ (recombinant ART4) [Gallus gallus]
Function: physiological function (avian orthologue of the acatalytic mammalian ART4 is a mono-ADP-ribosyltransferase with enzymatic activity comparable to that of other, catalytically active and glycosyl-phosphatidylinositol-anchored members of the mammalian ART family) [Gallus gallus]; physiological function (in contrast to its avian orthologue the mammalian ART4 is a acatalytic mono-ADP-ribosyltransferase) [Homo sapiens]
Localisation: upon ectopic expression in C-33A cells, recombinant chicken ART4 localizes at the cell surface as a glycosyl-phosphatidylinositol-anchored, highly glycosylated protein, which displays arginine-specific ART activity [Gallus gallus]
Source tissue: bone marrow (high level) [Gallus gallus]; bursa of Fabricius (very low level) [Gallus gallus]; liver (high level) [Gallus gallus]; very low level in caecum, absent from lung [Gallus gallus]; spleen (high level) [Gallus gallus]; thymus (very low level) [Gallus gallus]
Variants: K242E (displays no activity) [Homo sapiens]; Y187R (displays no activity) [Homo sapiens]; Y187R/K242E (double mutant contains the R-S-EXE motif, but displays no activity, thus additional residues besides the intact R-S-EXE motif are involved in catalyzing the enzymatic reaction) [Homo sapiens]
Cloning: N-terminal Flag-tagged ART4 (amino acids 20-270) cloned (Asp718I/XhoI) into the pSecTagB plasmid. HEK-293T cells stably transfected with the plasmid. C-33A cells stably transfected with an expression plasmid containing the sequence of ART4 encoding amino acids 20-289 [Gallus gallus]; wild-type and mutants cloned into the pcDNA3.1/Zeo (+) plasmid, expression in C-33A cells [Homo sapiens]
Purification: by affinity chromatography [Gallus gallus]
Names used: arginine-specific mono-ADP-ribosyltransferase [Homo sapiens, Gallus gallus]; ART4 [Homo sapiens, Gallus gallus]

Friedrich, M.; Boehlig, L.; Kirschner, R.D.; Engeland, K.; Hauschildt, S. Identification of two regulatory binding sites which confer myotube specific expression of the mono-ADP-ribosyltransferase ART1 gene (2008), BMC Mol. Biol., 9, 91.
Organisms: Mus musculus
Substrates and products: among the three ARTs being expressed at the myotube stage ADP-ribosylation of surface proteins can only be attributed to ART1
Expression: down-regulated (mutating the DNA consensus sequence of either the E box or the A/T-rich element results in a nearly complete loss of ART1 promoter inducibility); up-regulated (expression of ART1, ART3 and ART5 mRNA in myogenic cell lines during skeletal muscle differentiation in vitro. ART1 expression is restricted to myotube formation. ART5 similar to ART1 mRNA is strongly upregulated during muscle cell differentiation. Upregulation of ART3 mRNA only in C3H10T1/2 cells. Differentiation-dependent upregulation of ART1 mRNA is induced by the binding of myogenin to an E box and of MEF-2 to an A/T-rich element in the proximal promoter region of the ART1 gene)
Source tissue: C2C12 cell (ART1, ART3 and ART5 present in myotubes, absent, with the exception of ART3, from myoblasts); C3H10T1/2 cell (ART1, ART3 and ART5 present in myotubes. Absent from mesenchymal progenitor cells and, with the exception of ART3, in myoblasts); skeletal muscle cell
Cloning: mutated amplification products transformed into the Escherichia coli DH 5alpha strain. HEK 293-T cells stably transfected with ART1 or ART3
Names used: ART1; ART3; ART5; mono-ADP-ribosyltransferase

Terashima, M.; Takahashi, M.; Shimoyama, M.; Tanigawa, Y.; Urano, T.; Tsuchiya, M. Glycosylphosphatidylinositol-anchored arginine-specific ADP-ribosyltransferase7.1 (Art7.1) on chicken B cells: the possible role of Art7 in B cell receptor signalling and proliferation (2009), Mol. Cell. Biochem., 320, 93-100.
Organisms: Gallus gallus
Inhibitors (-): beta-NMN (specific Art7.2 inhibitor, beta-NMN does not inhibit Art activities on both thymocytes and bursal cells by the addition of 0.1 mM, thus expressed Art proteins on these cells are Art7.1)
Function: physiological function (expression of Art7.1 molecules on B-cells can modulate the B cell receptor signalling and direct the B-cell fate to maturation)
Expression: up-regulated (Art7.1, but not Art7.2, is predominantly expressed on immune cells)
Source tissue: bursa of Fabricius (Art7.1, but not Art7.2, is predominant on the surface of B-cells from the bursa of Fabricius as a glycosylphosphatidylinositol-anchored form); heart (Art7.1 and Art7.2); lung (Art7.1 and Art7.2); very low level of Art7.1 in DT40 cells; thymocyte (Art7.1, but not Art7.2, is predominant on T-cells)
Cloning: plasmid pcDNA3-Art7.1 transfected into chicken B cell lymphoma DT40 cells
Names used: Art7.1; Art7.2; glycosylphosphatidylinositol-anchored arginine-specific ADP-ribosyltransferase7.1

Stilla, A.; Di Paola, S.; Dani, N.; Krebs, C.; Arrizza, A.; Corda, D.; Haag, F.; Koch-Nolte, F.; Di Girolamo, M. Characterisation of a novel glycosylphosphatidylinositol-anchored mono-ADP-ribosyltransferase isoform in ovary cells (2011), Eur. J. Cell Biol., 90, 665-677.
Organisms: Cricetulus griseus
Substrates and products: agmatine + NAD+ -> nicotinamide + ?
Localisation: plasma membrane
Source tissue: CHO cell
Post-translational modification: enzyme is glycosylphosphatidylinositol (GPI)-anchored
Variants: E207G/E209G (abolished ADP-ribosyltransferase activity. Mutated protein localises to the plasma membrane); E209G (single point mutant of cARTC2.1 cannot hydrolyse NAD+, although it retains low arginine-specific ADP-ribosyltransferase activity. Mutated protein localises to the plasma membrane)
Molecular weight: 31000 Da (calculated from cDNA)
Temperature optimum: 37 °C (assay at)
Names used: cARTC2.1 (bi-functional: NAD-glycohydrolase and arginine-specific ADP-ribosyltransferase activities)

Koehler, C.; Carlier, L.; Veggi, D.; Balducci, E.; Di Marcello, F.; Ferrer-Navarro, M.; Pizza, M.; Daura, X.; Soriani, M.; Boelens, R.; Bonvin, A.M. Structural and biochemical characterization of NarE, an iron-containing ADP-ribosyltransferase from Neisseria meningitidis (2011), J. Biol. Chem., 286, 14842-14851.
Organisms: Neisseria meningitidis
Substrates and products: NAD+ + (ADP-D-ribosyl)n-acceptor -> nicotinamide + (ADP-D-ribosyl)n+1-acceptor (agmatine as ADPribose acceptor is used)
Metals and ions: Fe2+ (enzyme binds iron through a Fe-S center, which is crucial for the catalytic activity)
Variants: E111D (catalytic activity close to wild-type); E120D (catalytic activity highly decreased); R7K (catalytic activity highly decreased)
Molecular weight: 16000 Da
pH optimum: 7.5 (assay at)
Temperature optimum: 30 °C (assay at)
Cloning: expressed in Escherichia coli
Names used: NarE

Karlberg, T.; Thorsell, A.G.; Kallas, A.; Schueler, H. Crystal structure of human ADP-ribose transferase ARTD15/PARP16 reveals a novel putative regulatory domain (2012), J. Biol. Chem., 287, 24077-24081.
Organisms: Homo sapiens
Protein: PARP16 (Q8N5Y8)
KM: 0.267 mM for NAD+ (pH and temperature not specified in the publication)
Crystal structure: the crystal structure of human ARTD15/PARP16 is shown. ARTD15 features an alpha-helical domain that packs against its transferase domain without making direct contact with the NAD+-binding crevice or the donor loop
Cloning: expressed in Escherichia coli
Names used: ARTD15/PARP16

Di Paola, S.; Micaroni, M.; Di Tullio, G.; Buccione, R.; Di Girolamo, M. PARP16/ARTD15 is a novel endoplasmic-reticulum-associated mono-ADP-ribosyltransferase that interacts with, and modifies karyopherin-ss1 (2012), PLoS ONE, 7, e37352.
Organisms: Homo sapiens
Protein: PARP16 (Q8N5Y8)
Substrates and products: karyopherin-beta1 + NAD+ -> nicotinamide + ?
KM: 0.29 mM for NAD+ (37°C, pH not specified in the publication)
Localisation: endoplasmic reticulum; membrane (membranes of the nuclear envelope)
Source tissue: DU-145 cell; HEK-293 cell; HeLa cell; HL-60 cell; OVCAR-3 cell; SKOV-3 cell
Variants: DELTA278-322 (a deletion mutant lacking the region encompassing the putative transmembrane domain (aminoacids 278-322) shows a diffuse, cytosolic localization compared with full length ARTD15)
Subunits: x * 50000, SDS-PAGE
Molecular weight: 50000 Da (SDS-PAGE)
Temperature optimum: 37 °C (assay at)
Cloning: expression Escherichia coli
Names used: ARTD15; PARP16/ARTD15

Schwarz, N.; Drouot, L.; Nicke, A.; Fliegert, R.; Boyer, O.; Guse, A.H.; Haag, F.; Adriouch, S.; Koch-Nolte, F. Alternative splicing of the N-terminal cytosolic and transmembrane domains of P2X7 controls gating of the ion channel by ADP-ribosylation (2012), PLoS ONE, 7, e41269.
Organisms: Homo sapiens
Substrates and products: P2X7(k) + NAD+ -> nicotinamide + ? (the P2X7(k) variant is sensitive to activation by ADP-ribosylation whereas the P2X7(a) variant is insensitive)
Function: physiological function (ADP-ribosylation of the P2X7(k) but not the P2X7(a) variant induces stable Ca2+ signals)
Source tissue: HEK-293 cell
Names used: ADP-ribosyltransferase

Castagnini, M.; Picchianti, M.; Talluri, E.; Biagini, M.; Del Vecchio, M.; Di Procolo, P.; Norais, N.; Nardi-Dei, V.; Balducci, E. Arginine-specific mono ADP-ribosylation in vitro of antimicrobial peptides by ADP-ribosylating toxins (2012), PLoS ONE, 7, e41417.
Organisms: Neisseria meningitidis, Vibrio cholerae serotype O1
Substrates and products: human alpha-defensin-1 + NAD+ -> nicotinamide + ? [Vibrio cholerae serotype O1]; human alpha-defensin-1 + NAD+ -> nicotinamide + ? (poorly recognised substrate) [Neisseria meningitidis]; human beta-defensin-1 + NAD+ -> nicotinamide + ? [Vibrio cholerae serotype O1]; NarE undergoes auto-ADP-ribosylation [Neisseria meningitidis]
Activators (+): human alpha-defensin-1 (strongly influences NarE by inhibiting its transferase activity while enhancing its auto-ADP-ribosylation) [Neisseria meningitidis]
Inhibitors (-): human alpha-defensin-1 [Neisseria meningitidis]
pH optimum: 7.5 (assay at) [Neisseria meningitidis, Vibrio cholerae serotype O1]
Temperature optimum: 30 °C (assay at) [Neisseria meningitidis, Vibrio cholerae serotype O1]
Names used: ART [Neisseria meningitidis, Vibrio cholerae serotype O1]; cholera toxin [Vibrio cholerae serotype O1]; NarE [Neisseria meningitidis]

Mauss, S.; Chaponnier, C.; Just, I.; Aktories, K.; Gabbiani, G. ADP-ribosylation of actin isoforms by Clostridium botulinum C2 toxin and Clostridium perfringens iota toxin (1990), Eur. J. Biochem., 194, 237-241.
Organisms: Clostridium botulinum, Clostridium perfringens
Protein: Q46220 [Clostridium perfringens]
Substrates and products: no substrates: alpha-skeletal muscle actin, alpha-smooth muscle actin or alpha-cardiac muscle actin. The N-terminal region of actin isoforms define the substrate specificity for ADP-ribosylation by Clostridium botulinum C2 toxin [Clostridium botulinum]; NAD+ + actin -> nicotinamide + H+ + (ADP-ribosyl)-actin (Clostridium botulinum C2 toxin ADP-ribosylates actin isoforms gizzard gamma-smooth muscle actin, spleen beta- and gamma-cytoplasmic actin, and gamma-smooth muscle actin isoforms of aortic smooth muscle actin) [Clostridium botulinum]; NAD+ + actin -> nicotinamide + H+ + (ADP-ribosyl)-actin (Clostridium perfringens iota toxin ADP-ribosylates all actin isoforms tested, i.e. alpha-skeletal muscle actin, alpha-cardiac muscle actin, gizzard gamma-smooth muscle actin, spleen beta- and gamma-cytoplasmic actin, and aortic smooth muscle actin containing alpha- and gamma-smooth muscle actin isoforms) [Clostridium perfringens]
Names used: C2 toxin [Clostridium botulinum]

Vandekerckhove, J.; Schering, B., Bärmann, M.; Aktories, K. Clostridium perfringens iota toxin ADP-ribosylates skeletal muscle actin in Arg-177 (1987), FEBS Lett., 225, 48-52.
Organisms: Clostridium perfringens
Protein: Q46220
Substrates and products: NAD+ + beta-actin -> nicotinamide + H+ + (ADP-ribosyl)-beta-actin (product: modification occurs at residue Arg177); NAD+ + gamma-actin -> nicotinamide + H+ + (ADP-ribosyl)-gamma-actin (product: modification occurs at residue Arg177); NAD+ + muscle actin -> nicotinamide + H+ + (ADP-ribosyl)-muscle actin (substrate source rabbit skeletal muscle; product: modification occurs at residue Arg177)
pH range: 7.5 (assay at)
Temperature optimum: 37 °C (assay at)
Names used: iota toxin

Braun, M.; Herholz, C.; Straub, R.; Choisat, B.; Frey, J.; Nicolet, J.; Kuhnert, P. Detection of the ADP-ribosyltransferase toxin gene (cdtA) and its activity in Clostridium difficile isolates from Equidae (2000), FEMS Microbiol. Lett., 184, 29-33.
Organisms: Clostridioides difficile
Protein: strains isolated from Equidae with gastro-intestinal disease
Localisation: soluble
Source tissue: culture fluid
Application: medicine (isolation of ADP-ribosyltransferase toxin CDT producing strains of Peptoclostridium difficile from Equidae with gastro-intestinal disease. Out of 17 strains isolated from Equidae, 11 are positive for the genes tcdA and tcdB encoding ToxA and ToxB. In addition four of these 11 isolates are positive for the cdtA gene encoding the catalytic subunit of the ADP-ribosyltransferase CDT)

Stubbs, S.; Rupnik, M.; Gibert, M.; Brazier, J.; Duerden, B.; Popoff, M. Production of actin-specific ADP-ribosyltransferase (binary toxin) by strains of Clostridium difficile (2000), FEMS Microbiol. Lett., 186, 307-312.
Organisms: Clostridioides difficile
Protein: cdtA (Q9RM76) (catalytic component)
Expression: Peptoclostridium difficile can be divided into at least five diffent toxin-producing groups: large clostridial cytotoxins producers, large clostridial cytotoxins and binary toxin producers, toxin B-only producers, toxin B and binary toxin producers and binary toxin-only producers. These groupings add further support to the theory Peptoclostridium difficile is divided into stable subpopulations that have evolved from common ancestors
Application: medicine (Peptoclostridium difficile can be divided into at least five diffent toxin-producing groups: large clostridial cytotoxins producers, large clostridial cytotoxins and binary toxin producers, toxin B-only producers, toxin B and binary toxin producers and binary toxin-only producers. These groupings add further support to the theory Peptoclostridium difficile is divided into stable subpopulations that have evolved from common ancestors)
Names used: actin-specific ADP-ribosyltransferase; binary toxin A; CdtA

Popoff, M.R.; Rubin, E.J.; Gill, D.M.; Boquet, P. Actin-specific ADP-ribosyltransferase produced by a Clostridium difficile strain (1988), Infect. Immun., 56, 2299-2306.
Organisms: Clostridioides difficile, Clostridioides difficile CD196
Protein: Q7WUH3 [Clostridioides difficile, Clostridioides difficile CD196]
Function: physiological function (no cytotoxic activity on Vero cells or lethal activity upon injection in mice is associated with the enzyme) [Clostridioides difficile]
Source tissue: culture fluid [Clostridioides difficile]
Subunits: x * 43000, SDS-PAGE [Clostridioides difficile]
Molecular weight: 43000 Da (x * 43000, SDS-PAGE) [Clostridioides difficile]
pI: 7.8 (isoelectric focusing) [Clostridioides difficile]
Names used: CD196 ADP-ribosyltransferase [Clostridioides difficile]; CDT [Clostridioides difficile]

Sundriyal, A.; Roberts, A.; Shone, C.; Acharya, K. Structural basis for substrate recognition in the enzymatic component of ADP-ribosyltransferase toxin CDTa from Clostridium difficile (2009), J. Biol. Chem., 284, 28713-28719.
Organisms: Clostridioides difficile
Protein: cdtA (Q9KH42)
Crystal structure: catalytic subunit CdtA in its native form at pH 4.0, 8.5, and 9.0 and in complex with ADP-ribose donors, NAD+ and NADPH at pH 9.0. The crystal structures of the native protein show pronounced conformational flexibility confined to the active site region of the protein and enhanced disorder at low pH. The suggested catalytically important residues Glu385 and Glu387 seem to play no role or a less important role in ligand binding
Names used: ADP-ribosyltransferase enzymatic component; CdtA

Kirby, J.M.; Ahern, H.; Roberts, A.K.; Kumar, V.; Freeman, Z.; Acharya, K.R.; Shone, C.C. Cwp84, a surface-associated cysteine protease, plays a role in the maturation of the surface layer of Clostridium difficile (2009), J. Biol. Chem., 284, 34666-34673.
Organisms: Clostridioides difficile
Function: physiological function (Peptoclostridium difficile surface layer consists of the high and low molecular weight S-layer proteins, which are formed from the post-translational cleavage of a single precursor, SlpA. Cysteine potease Cwp84 is involved in maturation of SlpA. Inactivation of the Cwp84 results in a bacterial phenotype in which only immature, single chain SlpA comprises the S-layer. The Cwp84 knock-out mutants display significantly different colony morphology compared with the wild-type strain and grow more slowly in liquid medium. The knock-out strain is competent at causing disease with a similar pathology to the wild-type strain. Whereas Cwp84 plays a role in the cleavage of SlpA, it is not an essential virulence factor)